Relations of Homo sapiens N-formyl-D-kynurenine in HumanCyc, through Pathway Commons
Pathway Commons derived these pairs by rule from the database's reactions. Any PMIDs belong to those reactions, and may not test the pair.

N-formyl-D-kynurenine is produced from D-tryptophan zwitterion.